EC 3.6.1.52: diphosphoinositol-polyphosphate diphosphatase (BRENDA)
Reaction: diphospho-myo-inositol polyphosphate + H2O = myo-inositol polyphosphate + phosphate
Class: Hydrolases > Acting on acid anhydrides > In phosphorus-containing anhydrides
Synonyms: Aps protein, D250, diphosphoinositol phosphohydrolase, diphosphoinositol polyphosphate phosphatase, diphosphoinositol polyphosphate phosphohydrolase, diphosphoinositol polyphosphate phosphohydrolase 1, diphosphoinositol-polyphosphate phosphohydrolase, DIPP, DIPP1, DIPP2, DIPP3, g5Rp, muDIPP1, phosphatase, diphosphoinositol polyphosphate, poly-P endopolyphosphatase

Protein:
- Rattus norvegicus, African swine fever virus, Mus musculus, Drosophila melanogaster, Homo sapiens, Saccharomyces cerevisiae, Saccharomyces cerevisiae BY4741 [Safrany 1998, Cartwright 2002, Chu 2004, Winward 2010, Lonetti 2011, Steidle 2016]
- isoenzyme hDIPP1, hDIPP2alpha and hDIPP2beta; Homo sapiens [Caffrey 2000]
- recombinant enzyme; Homo sapiens [Safrany 1998, Safrany 1999, Yang 1999]
- DDP1 (Q99321) (DDP1 (Q99321): cf. EC 3.6.1.60 and EC 3.6.1.10); Saccharomyces cerevisiae [Trilisenko 2015]
- DDP1 (Q99321) (cf. EC 3.6.1.60 and EC 3.6.1.10); Saccharomyces cerevisiae ATCC 204508 [Trilisenko 2015]
- Nudt11 (P0C028); Mus musculus [Hua 2003]
- NUDT3 (O95989); Homo sapiens [Wu 2014]
- TPO (P07202), NUDT11 (Q96G61); Homo sapiens [Hidaka 2002]

Natural substrates and products:
- diphospho-myo-inositol polyphosphate + H2O -> myo-inositol polyphosphate + phosphate; Saccharomyces cerevisiae [Trilisenko 2015, Steidle 2016]
- diphosphoinositol polyphosphate + H2O -> inositol polyphosphate + phosphate (metabolism of diphosphoinositol polyphosphate, not hydrolysis of diadenosine polyphosphates); Mus musculus [Hua 2003]
- diphosphoinositol polyphosphate + H2O -> inositol polyphosphate + phosphate (regulation of stage of viral morphogenesis involving diphosphoinositol polyphosphate-mediated membrane trafficking); African swine fever virus [Cartwright 2002]
- diphosphoinositol polyphosphate + H2O -> inositol polyphosphate + phosphate (vesicle trafficking, stress responses, DNA repair, apoptosis); Homo sapiens [Hidaka 2002]

Substrates and products:
- DIPP1, DIPP2 and DIPP3 are also capable of degrading polyphosphates; Homo sapiens [Lonetti 2011]
- endopolyphosphatase activity is analyzed by the decrease in polyphosphate chain length (polyphosphate208 and polyphosphate15); Saccharomyces cerevisiae, Saccharomyces cerevisiae ATCC 204508 [Trilisenko 2015]
- enzyme degrades Ap6A and Ap5A in preference to other diadenosine polyphosphates; Homo sapiens [Safrany 1999]
- no activity with ATP; Rattus norvegicus [Safrany 1998]
- no activity with inositol hexakisphosphate; Saccharomyces cerevisiae, Saccharomyces cerevisiae BY4741 [Steidle 2016]
- no hydrolysis of diadenosine 5',5'''-P1,P3-polyphosphate, diadenosine 5',5'''-P1,P2-polyphosphate, ATP, ADP, dATP, diguanosine tetraphosphate, diguanosine triphosphate, diguanosine diphosphate, GTP, GDP, dGTP, P1-(5'-adenosyl) P5-(5'-guanosyl) polyphosphate, and P1-(5'-adenosyl) P4-(5'-guanosyl) polyphosphate; Drosophila melanogaster [Winward 2010]
- the MuT domain of the enzyme participates in the hydrolysis of dATP, diphosphoinositol pentakisphosphate or bisdiphosphoinositol tetrakisphosphate; Homo sapiens, Rattus norvegicus [Safrany 1998]
- 4-nitrophenyl phosphate + H2O -> 4-nitrophenol + phosphate; Saccharomyces cerevisiae, Saccharomyces cerevisiae BY4741 [Steidle 2016]
- 5-diphosphoinositol pentakisphosphate + H2O <=> inositol hexakisphosphate + phosphate; Saccharomyces cerevisiae [Steidle 2016]
- 5-phospho-alpha-D-ribose 1-diphosphate + H2O -> 5-phospho-alpha-D-ribose 1-phosphate + phosphate; Drosophila melanogaster [Winward 2010]
- 5-phospho-alpha-D-ribose 1-diphosphate + H2O -> 5-phospho-alpha-D-ribose 1-phosphate + phosphate (not competes with diphosphoinositol pentakisphosphate); Mus musculus [Hua 2003]
- 8-oxo-dATP + H2O -> ? (low activity); Drosophila melanogaster [Winward 2010]
- 8-oxo-dGTP + H2O -> ? (low activity); Drosophila melanogaster [Winward 2010]
- adenosine tetraphosphate + H2O -> ? (the substrate shows great hydrolysis by Aps); Drosophila melanogaster [Winward 2010]
- ADP-glucose + H2O -> ? (low activity); Drosophila melanogaster [Winward 2010]
- ADP-ribose + H2O -> ? (low activity); Drosophila melanogaster [Winward 2010]
- bisdiphosphoinositol tetrakisphosphate + H2O -> ? + phosphate; Homo sapiens, Rattus norvegicus [Safrany 1998, Yang 1999]
- bisdiphosphoinositol tetrakisphosphate + H2O -> diphosphoinositol pentakisphosphate + phosphate; Mus musculus, Homo sapiens [Hua 2003, Hidaka 2002]
- bisdiphosphoinositol tetrakisphosphate + H2O -> diphosphoinositol pentakisphosphate + phosphate (specificity constant of isoenzyme hDIPP3beta is 2.7fold higher than value for isoenzyme hDIPP3alpha); Homo sapiens [Hidaka 2002]
- CTP + H2O -> ? (low activity); Drosophila melanogaster [Winward 2010]
- dATP + H2O -> dADP + phosphate; Homo sapiens [Safrany 1998]
- diadenosine 5',5'''-P1,P5-pentaphosphate + H2O -> ?; Drosophila melanogaster [Winward 2010]
- diadenosine 5',5'''-P1,P6-hexaphosphate + H2O -> ? (the substrate shows great hydrolysis by Aps); Drosophila melanogaster [Winward 2010]
- diadenosine 5',5''-P1,P6-hexaphosphate + H2O -> ?; Homo sapiens [Safrany 1999, Yang 1999]
- diguanosine pentaphosphate + H2O -> ? (low activity); Drosophila melanogaster [Winward 2010]
- diphosphate + H2O -> 2 phosphate; Saccharomyces cerevisiae, Saccharomyces cerevisiae ATCC 204508 [Trilisenko 2015]
- diphosphoinositol pentakisphosphate + H2O -> ? + phosphate; Mus musculus [Chu 2004]
- diphosphoinositol pentakisphosphate + H2O -> inositol hexakisphosphate + phosphate; Rattus norvegicus, Homo sapiens, Mus musculus, Drosophila melanogaster [Safrany 1998, Safrany 1999, Yang 1999, Caffrey 2000, Hua 2003, Hidaka 2002, Winward 2010]
- diphosphoinositol pentakisphosphate + H2O -> inositol hexakisphosphate + phosphate (isoenzyme hDIPP3beta is 2.3fold more active than isoenzyme hDIPP3alpha); Homo sapiens [Hidaka 2002]
- diphosphoinositol pentakisphosphate + H2O -> inositol hexakisphosphate + phosphate (the diphosphate group that is attached to the 5-carbon is hydrolyzed, no release of diphosphate); Homo sapiens [Safrany 1998]
- diphosphoinositol polyphosphate + H2O -> inositol polyphosphate + phosphate; Drosophila melanogaster, Homo sapiens [Winward 2010, Wu 2014]
- diphosphoinositol polyphosphate + H2O -> inositol polyphosphate + phosphate (no activity with dGTP); Homo sapiens [Hidaka 2002]
- diphosphoinositol polyphosphate + H2O -> inositol polyphosphate + phosphate (preferred as substrate over diadenosine hexaphosphate); Mus musculus [Hua 2003]
- dTTP + H2O -> ? (low activity); Drosophila melanogaster [Winward 2010]
- dUTP + H2O -> ? (low activity); Drosophila melanogaster [Winward 2010]
- GDP-glucose + H2O -> ? (low activity); Drosophila melanogaster [Winward 2010]
- GDP-mannose + H2O -> ? (low activity); Drosophila melanogaster [Winward 2010]
- guanosine tetraphosphate + H2O -> ? (the substrate shows the greatest hydrolysis by Aps); Drosophila melanogaster [Winward 2010]
- P1,P5-bis(5'-adenosyl)pentaphosphate + H2O -> AMP + adenosine 5'-tetraphosphate (product: reaction of EC 3.6.1.17); Homo sapiens [Wu 2014]
- phosphatidylinositol 3,4,5-trisphosphate + H2O -> ? (poor substrate); Saccharomyces cerevisiae [Steidle 2016]
- phosphatidylinositol 3,4-bisphosphate + H2O -> ? (poor substrate); Saccharomyces cerevisiae [Steidle 2016]
- phosphatidylinositol 3,5-bisphosphate + H2O -> ? (poor substrate); Saccharomyces cerevisiae [Steidle 2016]
- phosphatidylinositol 3-phosphate + H2O -> ? (poor substrate); Saccharomyces cerevisiae [Steidle 2016]
- phosphatidylinositol 4,5-bisphosphate + H2O -> ? (poor substrate); Saccharomyces cerevisiae, Saccharomyces cerevisiae BY4741 [Steidle 2016]
- phosphatidylinositol 4-phosphate + H2O -> ? (poor substrate); Saccharomyces cerevisiae, Saccharomyces cerevisiae BY4741 [Steidle 2016]
- phosphatidylinositol 5-phosphate + H2O -> ? (poor substrate); Saccharomyces cerevisiae [Steidle 2016]
- polyP15 + H2O -> polyP14 + phosphate; Saccharomyces cerevisiae [Trilisenko 2015]
- polyP208 + H2O -> polyP207 + phosphate; Saccharomyces cerevisiae [Trilisenko 2015]
- polyphosphate + H2O -> ? (poor substrate); Saccharomyces cerevisiae, Saccharomyces cerevisiae BY4741 [Steidle 2016]
- polyphosphate15 + H2O -> ?; Saccharomyces cerevisiae [Trilisenko 2015]
- polyphosphate208 + H2O -> ?; Saccharomyces cerevisiae [Trilisenko 2015]
- TDP-glucose + H2O -> ? (low activity); Drosophila melanogaster [Winward 2010]
- triphosphate + H2O -> diphosphate + phosphate; Saccharomyces cerevisiae [Trilisenko 2015]
- UDP-glucose + H2O -> ? (low activity); Drosophila melanogaster [Winward 2010]
- UDP-N-acetyl-D-galactosamine + H2O -> ? (low activity); Drosophila melanogaster [Winward 2010]
- UDP-N-acetyl-D-glucosamine + H2O -> ? (low activity); Drosophila melanogaster [Winward 2010]

Metals and ions:
- Ca2+, Ni2+ or Zn2+ are ineffective in stimulating activity of Aps; Drosophila melanogaster [Winward 2010]
- Co2+ (Co2+ supports less than 5% of the activity with Mg2+); Drosophila melanogaster [Winward 2010]
- Mg2+ (1-2 mM required); Rattus norvegicus [Safrany 1998]
- Mg2+ (Mg2+ is the most effective stimulatory cation above 10 mM); Drosophila melanogaster [Winward 2010]
- Mg2+ (divalent cation is required, pH 7.2, at 37ºC); African swine fever virus [Cartwright 2002]
- Mg2+ (required, activates); Saccharomyces cerevisiae [Trilisenko 2015]
- Mn2+ (Mn2+ is also effective, with an optimal concentration of 1 mM); Drosophila melanogaster [Winward 2010]
- Mn2+ (divalent cation is required, 3 mM, pH 7.2, at 37ºC, 50% higher activity than Mg2+ at 10 to 15 mM); African swine fever virus [Cartwright 2002]

Inhibitors (-):
- ADP has no effect on the endopolyphophatase activity of recombinant DDP1; Saccharomyces cerevisiae [Trilisenko 2015]
- ATP (inhibitory at 2 mM; inhibits the endopolyphophatase of the recombinant enzyme DDP1); Saccharomyces cerevisiae [Trilisenko 2015]
- diphosphate (inhibitory at 2 mM; inhibits the endopolyphophatase of the recombinant enzyme DDP1); Saccharomyces cerevisiae [Trilisenko 2015]
- F- (uncompetitive against bisdiphosphoinositol tetrakisphosphate, non-competitive against diphosphoinositol pentakisphosphate); Rattus norvegicus [Safrany 1998]
- inositol 1-[(phosphorylmethyl)phosphonic acid]-2,3,4,5,6-pentaphosphate (competitive); Homo sapiens [Wu 2014]
- inositol 1-[(phosphorylmethyl)phosphonic acid]-2,3,5,6-tetraphosphate (competitive); Homo sapiens [Wu 2014]
- inositol 4-butyl-1-[(phosphorylmethyl)phosphonic acid]-2,3,5,6-tetraphosphate (competitive); Homo sapiens [Wu 2014]
- Inositol hexakisphosphate; Rattus norvegicus [Safrany 1998]
- phosphate (inhibitory at 2 mM; inhibits the endopolyphophatase of the recombinant enzyme DDP1); Saccharomyces cerevisiae [Trilisenko 2015]
- Triphosphate (inhibitory at 2 mM; inhibits the endopolyphophatase of the recombinant enzyme DDP1); Saccharomyces cerevisiae [Trilisenko 2015]

Ki:
- 0.000023 mM for inositol 4-butyl-1-[(phosphorylmethyl)phosphonic acid]-2,3,5,6-tetraphosphate (pH not specified in the publication, temperature not specified in the publication); Homo sapiens [Wu 2014]
- 0.00011 mM for inositol 1-[(phosphorylmethyl)phosphonic acid]-2,3,4,5,6-pentaphosphate (pH not specified in the publication, temperature not specified in the publication); Homo sapiens [Wu 2014]
- 0.00027 mM for inositol 1-[(phosphorylmethyl)phosphonic acid]-2,3,5,6-tetraphosphate (pH not specified in the publication, temperature not specified in the publication); Homo sapiens [Wu 2014]
- 0.0084 mM for F- (against bisdiphosphoinositol tetrakisphosphate); Rattus norvegicus [Safrany 1998]
- 0.0109 mM for F- (against diphosphoinositol pentakisphosphate); Rattus norvegicus [Safrany 1998]

KM:
- Km-values for hydrolysis of Ap6A and Ap5A; Homo sapiens [Safrany 1999]
- 0.0000042 mM for diphosphoinositol pentakisphosphate; Homo sapiens, Mus musculus [Safrany 1999, Chu 2004]
- 0.0000042 mM for diphosphoinositol pentakisphosphate (isoenzyme hDIPP1 and hDIPP2alpha); Homo sapiens [Caffrey 2000]
- 0.0000048 mM for diphosphoinositol pentakisphosphate (isoenzyme hDIPP2beta); Homo sapiens [Caffrey 2000]
- 0.000034 mM for bisdiphosphoinositol tetrakisphosphate; Rattus norvegicus [Safrany 1998]
- 0.00007 mM for diphosphoinositol pentakisphosphate (in the presence of 10 mM Mg2+, at pH 9.0 and 26°C); Drosophila melanogaster [Winward 2010]
- 0.00034 mM for diphosphoinositol pentakisphosphate; Rattus norvegicus [Safrany 1998]
- 0.0012 mM for diphosphoinositol pentakisphosphate (pH 7.2, at 37ºC); African swine fever virus [Cartwright 2002]
- 0.004 mM for adenosine tetraphosphate (in the presence of 10 mM Mg2+, at pH 9.0 and 26°C); Drosophila melanogaster [Winward 2010]
- 0.011 mM for guanosine tetraphosphate (in the presence of 10 mM Mg2+, at pH 9.0 and 26°C); Drosophila melanogaster [Winward 2010]
- 0.018 mM for diadenosine 5',5'''-P1,P6-hexaphosphate (in the presence of 10 mM Mg2+, at pH 9.0 and 26°C); Drosophila melanogaster [Winward 2010]
- 0.035 mM for 5-diphosphoinositol pentakisphosphate (at pH 6.0 and 37°C); Saccharomyces cerevisiae [Steidle 2016]
- 0.13 mM for 5-phospho-D-ribosyl 1-diphosphate (in the presence of 10 mM Mg2+, at pH 9.0 and 26°C); Drosophila melanogaster [Winward 2010]
- 3 mM for 4-nitrophenyl phosphate (at pH 6.0 and 37°C); Saccharomyces cerevisiae [Steidle 2016]

kcat:
- turnover-numbers for hydrolysis of Ap6A and Ap5A; Homo sapiens [Safrany 1999]
- 0.00000044 s-1 for 4-nitrophenyl phosphate (at pH 6.0 and 37°C); Saccharomyces cerevisiae [Steidle 2016]
- 0.0025 s-1 for 5-diphosphoinositol pentakisphosphate (at pH 6.0 and 37°C); Saccharomyces cerevisiae [Steidle 2016]
- 0.024 s-1 for diphosphoinositol pentakisphosphate (in the presence of 10 mM Mg2+, at pH 9.0 and 26°C); Drosophila melanogaster [Winward 2010]
- 0.03 s-1 for diphosphoinositol pentakisphosphate; Homo sapiens [Safrany 1999]
- 0.03 s-1 for diphosphoinositol pentakisphosphate (isoenzyme hDIPP2beta); Homo sapiens [Caffrey 2000]
- 0.1 s-1 for 5-phospho-D-ribosyl 1-diphosphate (in the presence of 10 mM Mg2+, at pH 9.0 and 26°C); Drosophila melanogaster [Winward 2010]
- 0.15 s-1 for diphosphoinositol pentakisphosphate; Homo sapiens [Safrany 1999]
- 0.15 s-1 for diphosphoinositol pentakisphosphate (isoenzyme hDIPP2alpha); Homo sapiens [Caffrey 2000]
- 0.2 s-1 for diphosphoinositol pentakisphosphate; Homo sapiens [Safrany 1999]
- 0.2 s-1 for diphosphoinositol pentakisphosphate (isoenzyme hDIPP1); Homo sapiens [Caffrey 2000]
- 0.24 s-1 for adenosine tetraphosphate (in the presence of 10 mM Mg2+, at pH 9.0 and 26°C); Drosophila melanogaster [Winward 2010]
- 0.34 s-1 for diadenosine 5',5'''-P1,P6-hexaphosphate (in the presence of 10 mM Mg2+, at pH 9.0 and 26°C); Drosophila melanogaster [Winward 2010]
- 0.8 s-1 for guanosine tetraphosphate (in the presence of 10 mM Mg2+, at pH 9.0 and 26°C); Drosophila melanogaster [Winward 2010]

kcat/KM:
- 0.074 mM-1 s-1 for 5-diphosphoinositol pentakisphosphate (at pH 6.0 and 37°C); Saccharomyces cerevisiae [Steidle 2016]
- 0.15 mM-1 s-1 for 4-nitrophenyl phosphate (at pH 6.0 and 37°C); Saccharomyces cerevisiae [Steidle 2016]
- 0.8 mM-1 s-1 for 5-phospho-D-ribosyl 1-diphosphate (in the presence of 10 mM Mg2+, at pH 9.0 and 26°C); Drosophila melanogaster [Winward 2010]
- 19 mM-1 s-1 for diadenosine 5',5'''-P1,P6-hexaphosphate (in the presence of 10 mM Mg2+, at pH 9.0 and 26°C); Drosophila melanogaster [Winward 2010]
- 342 mM-1 s-1 for diphosphoinositol pentakisphosphate (in the presence of 10 mM Mg2+, at pH 9.0 and 26°C); Drosophila melanogaster [Winward 2010]
- 60 mM-1 s-1 for adenosine tetraphosphate (in the presence of 10 mM Mg2+, at pH 9.0 and 26°C); Drosophila melanogaster [Winward 2010]
- 71 mM-1 s-1 for guanosine tetraphosphate (in the presence of 10 mM Mg2+, at pH 9.0 and 26°C); Drosophila melanogaster [Winward 2010]

Function:
- malfunction (the content of acid-soluble and acid-insoluble polyphosphates under DDP1 overexpression decreases by 9 and 28%, respectively. The average chain length of salt-soluble and alkali-soluble fractions does not change in the overexpressing strain, and that of acid-soluble polyphosphate increases under phosphate excess. At the initial stage of polyphosphate recovery after phosphorus starvation, the chain length of the acid-soluble fraction in transformed cells is lower compared to the recipient strain. In DDP1 deletion mutant, the level of inositol pyrophosphate is twice higher, while the level of polyphosphate is reduced. The overexpression of DDP1 probably leads to a decrease in the level of diphosphoinositol pentakisphosphate and bis(diphosphoinositol) tetrakisphosphate in the cell. These compounds seem to be involved in the regulation of polyphosphate synthesis and degradation); Saccharomyces cerevisiae [Trilisenko 2015]
- metabolism (diphosphoinositol polyphosphate phosphohydrolase (DDP1, EC 3.6.1.52) is also a diadenosine hexaphosphate hydrolase (AMP-forming) (EC 3.6.1.60) and shows endopolyphosphatase (EC 3.6.1.10) activity. The relationship between inositol pyrophosphate and polyphosphate metabolisms seems to be complicated); Saccharomyces cerevisiae [Trilisenko 2015]
- physiological function (yeast diphosphoinositol polyphosphate phosphohydrolase (DDP1) having endopolyphosphatase activity on inorganic polyphosphate metabolism in Saccharomyces cerevisiae. Complex nature of DDP1 involvement in the regulation of polyphosphate content and chain length in yeasts); Saccharomyces cerevisiae [Trilisenko 2015]

Expression:
- down-regulated (Aps expression is highest in embryos and declines throughout development); Drosophila melanogaster [Winward 2010]

Localisation:
- cytoplasm; Saccharomyces cerevisiae [Trilisenko 2015]
- cytoplasm (Aps is predominantly cytoplasmic); Drosophila melanogaster [Winward 2010]
- nucleus; Drosophila melanogaster [Winward 2010]

Source tissue:
- adult; Drosophila melanogaster [Winward 2010]
- brain; Mus musculus [Chu 2004]
- culture supernatant; African swine fever virus [Cartwright 2002]
- embryo; Drosophila melanogaster [Winward 2010]
- fibroblast; Mus musculus [Chu 2004]
- heart; Mus musculus [Chu 2004]
- kidney; Mus musculus [Chu 2004]
- larva; Drosophila melanogaster [Winward 2010]
- liver; Rattus norvegicus, Mus musculus [Safrany 1998, Chu 2004]
- lung; Mus musculus [Chu 2004]
- pupa; Drosophila melanogaster [Winward 2010]
- testis; Mus musculus, Homo sapiens [Hua 2003, Hidaka 2002, Chu 2004]
- uterus; Homo sapiens [Safrany 1998]

Post-translational modification:
- no modification; Mus musculus, Homo sapiens, African swine fever virus [Hua 2003, Hidaka 2002, Cartwright 2002]

Variants:
- overexpression of yeast diphosphoinositol polyphosphate phosphohydrolase (DDP1) in Saccharomyces cerevisiae leads to significantly increased compared to the parent strain. The content of acid-soluble and acid-insoluble polyphosphates under DDP1 overexpression decreases by 9 and 28%, respectively; Saccharomyces cerevisiae [Trilisenko 2015]
- C214S (inactive); Saccharomyces cerevisiae [Steidle 2016]
- E66Q (no significant activity towards diphosphoinositol pentakisphosphate or bisdiphosphoinositol tetrakisphosphate, activity with diadenosine 5',5'''-P1,P6-hexaphosphate is 2% of the activity of the wild-type enzyme); Homo sapiens [Yang 1999]
- E70Q; Homo sapiens [Safrany 1998]
- E70Q (greatly reduced rate of hydrolysis of diphosphoinositol pentakisphosphate or bisdiphosphoinositol tetrakisphosphate); Rattus norvegicus [Safrany 1998]
- E70Q (inactive against dATP,diphosphoinositol pentakisphosphate or bisdiphosphoinositol tetrakisphosphate); Homo sapiens [Yang 1999]
- F84Y (hydrolysis of bisdiphosphoinositol tetrakisphosphate at 63% of the activity of the wild-type enzyme, hydrolysis of diadenosine 5',5'''-P1,P6-hexaphosphate is 75% of the activity of the wild-type enzyme, activity with diphosphoinositol pentakisphosphate is only slightly reduced); Homo sapiens [Yang 1999]
- G50A (hydrolysis of diphosphoinositol polyphosphates is more than 85% less than that of the wild-type enzyme); Homo sapiens [Yang 1999]
- G52A (hydrolysis of diphosphoinositol polyphosphates is more than 85% less than that of the wild-type enzyme); Homo sapiens [Yang 1999]
- G72A (catalytic activity towards bisdiphosphoinositol tetrakisphosphate, diadenosine 5',5'''-P1,P6-hexaphosphateand diphosphoinositol pentakisphosphate is impaired by more than 95%); Homo sapiens [Yang 1999]
- G75A (catalytic activity towards bisdiphosphoinositol tetrakisphosphate, diadenosine 5',5'''-P1,P6-hexaphosphateand diphosphoinositol pentakisphosphate is impaired by more than 95%); Homo sapiens [Yang 1999]
- G78A (catalytic activity and CD spectrum is not significantly different from that of the wild.type enzyme); Homo sapiens [Yang 1999]
- G82A (mutation promotes some unraveling of the normal secondary structure); Homo sapiens [Yang 1999]
- H91L (hydrolysis of bisdiphosphoinositol tetrakisphosphate at 4% of the activity of the wild-type enzyme, hydrolysis of diadenosine 5',5'''-P1,P6-hexaphosphate is 26% of the activity of the wild-type enzyme, activity with diphosphoinositol pentakisphosphate is only slightly reduced); Homo sapiens [Yang 1999]
- P89R (codes for isoenzyme hDIPP3beta); Homo sapiens [Hidaka 2002]

Subunits:
- x * 19500, calculation from nucleotide sequence; Homo sapiens [Safrany 1998]
- x * 20434, calculation from nucleotide sequence; Homo sapiens [Caffrey 2000]
- x * 25000, recombinant enzyme expressed in Escherichia coli, SDS-PAGE; Homo sapiens [Safrany 1998]
- x * 50000, SDS-PAGE; Saccharomyces cerevisiae [Steidle 2016]

Molecular weight:
- 18000 Da (gel filtration); Rattus norvegicus [Safrany 1998]
- 19000 Da (SDS PAGE); Mus musculus [Chu 2004]
- 19500 Da (x * 19500, calculation from nucleotide sequence); Homo sapiens [Safrany 1998]
- 20434 Da (x * 20434, calculation from nucleotide sequence); Homo sapiens [Caffrey 2000]
- 23000 Da (native enzyme, Western-blot analysis); Mus musculus [Hua 2003]
- 25000 Da (recombinant enzyme, SDS-PAGE); Mus musculus, Homo sapiens [Hua 2003, Hidaka 2002]
- 25000 Da (x * 25000, recombinant enzyme expressed in Escherichia coli, SDS-PAGE); Homo sapiens [Safrany 1998]
- 30000 Da (recombinant enzyme, SDS-PAGE); African swine fever virus [Cartwright 2002]

pH optimum:
- 6; Saccharomyces cerevisiae [Steidle 2016]
- 7-7.5 (hydrolysis of diphosphoinositol pentakisphosphate); Homo sapiens [Safrany 1998]
- 7.2 (assay at); Saccharomyces cerevisiae [Trilisenko 2015]
- 9 (at 10 mM Mg2+); Drosophila melanogaster [Winward 2010]
- 9 (hydrolysis of dATP); Homo sapiens [Safrany 1998]
- 9.5; African swine fever virus [Cartwright 2002]

pH range:
- 6.5-8 (pH 6.5: about 55% of maximal activity, pH 8.0: about 65% of maximal activity, hydrolysis of diphosphoinositol pentakisphosphate); Homo sapiens [Safrany 1998]

Temperature optimum:
- 26 °C (at 10 mM Mg2+); Drosophila melanogaster [Winward 2010]
- 30 °C (assay at); Saccharomyces cerevisiae [Trilisenko 2015]
- 37 °C; Saccharomyces cerevisiae [Steidle 2016]

pH stability:
- 7 (activity is 5% of that at pH 9.5); African swine fever virus [Cartwright 2002]

Oxidation stability:
- heat lability is restored by H2O2; Drosophila melanogaster [Winward 2010]

Organic solvents:
- dithiothreitol (in the absence of dithiothreitol a 5 min pretreatment at 36°C lowers enzyme activity by 65%, with temperatures above 56°C virtually abolishing all activity, whereas in the presence of dithiothreitol a 5 min treatment at temperatures up to 76°C is without effect); Drosophila melanogaster [Winward 2010]

Cloning:
- expressed in Escherichia coli M15 cells as a hexahistidine-tagged fusion protein; Drosophila melanogaster [Winward 2010]
- expressed in Escherichia coli Rosetta(DE3)pLysS cells; Saccharomyces cerevisiae [Steidle 2016]
- expressed in Escherichia coli strain SBMutT- and TX48; Mus musculus [Chu 2004]
- expression in Epicurian coli; Mus musculus [Hua 2003]
- expression in Escherichia coli; Homo sapiens, African swine fever virus [Safrany 1998, Cartwright 2002]
- gene DDP1, recombinant overexpression in Saccharomyces cerevisiae strain CRN. The initial strain CRN lacks the endopolyphosphatase PPN1, but has its own protein DDP1, which accounts for the low endopolyphosphatase activity in this strain. The recombinant DDP1 enzyme shows an endopolyphosphatase activity, the endopolyphosphatase activity of the transformant manifests itself both with long-chain polyP208 and with short-chain polyP15. Content of phosphate and polyphosphate in cells of CRN, overview; Saccharomyces cerevisiae [Trilisenko 2015]
- isoenzyme hDIPP2alpha and hDIPP2beta; Homo sapiens [Caffrey 2000]

Purification:
- amylose resin chromatography; Mus musculus [Chu 2004]
- by nickel-agarose affinity chromatography; Mus musculus [Hua 2003]
- glutathione-agarose resin column chromatography; Saccharomyces cerevisiae [Steidle 2016]
- Ni-NTA column chromatography; Drosophila melanogaster [Winward 2010]
- recombinant enzyme, by nickel-nitrilotriacetic acid-agarose chromatography; African swine fever virus [Cartwright 2002]
- recombinant enzyme, by TALON metal affinity chromatography; Homo sapiens [Hidaka 2002]

Names used:
- see also EC 3.6.1.60 and EC 3.6.1.10; Saccharomyces cerevisiae [Trilisenko 2015]
- 5PP-IP5 phosphatase; Saccharomyces cerevisiae [Steidle 2016]
- Aps protein (the Nudix hydrolase Aps is a product of the sole Drosophila melanogaster DIPP/Aps1/Ddp1-like gene CG6391); Drosophila melanogaster [Winward 2010]
- D250; African swine fever virus [Cartwright 2002]
- DDP1; Saccharomyces cerevisiae [Trilisenko 2015]
- diphosphoinositol phosphate phosphohydrolase; Saccharomyces cerevisiae [Steidle 2016]
- diphosphoinositol phosphohydrolase; Homo sapiens [Lonetti 2011]
- diphosphoinositol polyphosphate phosphohydrolase; Mus musculus, Homo sapiens, African swine fever virus, Drosophila melanogaster, Saccharomyces cerevisiae [Hua 2003, Hidaka 2002, Cartwright 2002, Winward 2010, Trilisenko 2015]
- diphosphoinositol polyphosphate phosphohydrolase 1; Mus musculus [Chu 2004]
- DIPP; African swine fever virus, Drosophila melanogaster [Cartwright 2002, Winward 2010]
- DIPP1; Mus musculus, Homo sapiens [Chu 2004, Wu 2014]
- DIPP1 (isoform); Homo sapiens [Lonetti 2011]
- DIPP2 (isoform); Homo sapiens [Lonetti 2011]
- DIPP3; Mus musculus [Hua 2003]
- DIPP3 (isoenzyme hDIPP3alpha); Homo sapiens [Hidaka 2002]
- DIPP3 (isoenzyme hDIPP3beta); Homo sapiens [Hidaka 2002]
- DIPP3 (isoform); Homo sapiens [Lonetti 2011]
- g5Rp; African swine fever virus [Cartwright 2002]
- muDIPP1; Mus musculus [Chu 2004]
- poly-P endopolyphosphatase; Homo sapiens [Lonetti 2011]
- Siw14; Saccharomyces cerevisiae [Steidle 2016]

References:
[Safrany 1998] Safrany, S.T.; Caffrey, J.J.; Yang, X.; Bembenek, M.E.; Moyer, M.B.; Burkhart, W.A.; Shears, S.B. A novel context for the 'MutT' module, a guardian of cell integrity, in a diphosphoinositol polyphosphate phosphohydrolase (1998), EMBO J., 17, 6599-6607.
[Safrany 1999] Safrany, S.T.; Ingram, S.W.; Cartwright, J.L.; Falck, J.R.; McLennan, A.G.; Barnes, L.D.; Shears, S.B. The diadenosine hexaphosphate hydrolases from Schizosaccharomyces pombe and Saccharomyces cerevisiae are homologues of the human diphosphoinositol polyphosphate phosphohydrolase. Overlapping substrate specificities in a MutT-type protein (1999), J. Biol. Chem., 274, 21735-21740.
[Yang 1999] Yang, X.; Safrany, S.T.; Shears, S.B. Site-directed mutagenesis of diphosphoinositol polyphosphate phosphohydrolase, a dual specificity NUDT enzyme that attacks diadenosine polyphosphates and diphosphoinositol polyphosphates (1999), J. Biol. Chem., 274, 35434-35440.
[Caffrey 2000] Caffrey, J.J.; Safrany, S.T.; Yang, X.; Shears, S.B. Discovery of molecular and catalytic diversity among human diphosphoinositol-polyphosphate phosphohydrolases. An expanding NUDT family (2000), J. Biol. Chem., 275, 12730-12736.
[Hua 2003] Hua, L.V.; Hidaka, K.; Pesesse, X.; Barnes, L.D.; Shears, S.B. Paralogous murine Nudt10 and Nudt11 genes have differential expression patterns but encode identical proteins that are physiologically competent diphosphoinositol polyphosphate phosphohydrolases (2003), Biochem. J., 373, 81-89.
[Hidaka 2002] Hidaka, K.; Caffrey, J.J.; Hua, L.; Zhang, T.; Falck, J.R.; Nickel, G.C.; Carrel, L.; Barnes, L.D.; Shears, S.B. An adjacent pair of human NUDT genes on chromosome X are preferentially expressed in testis and encode two new isoforms of diphosphoinositol polyphosphate phosphohydrolase (2002), J. Biol. Chem., 277, 32730-32738.
[Cartwright 2002] Cartwright, J.L.; Safrany, S.T.; Dixon, L.K.; Darzynkiewicz, E.; Stepinski, J.; Burke, R.; McLennan, A.G. The g5R (D250) gene of African swine fever virus encodes a Nudix hydrolase that preferentially degrades diphosphoinositol polyphosphates (2002), J. Virol., 76, 1415-1421.
[Chu 2004] Chu, C.; Alapat, D.; Wen, X.; Timo, K.; Burstein, D.; Lisanti, M.; Shears, S.; Kohtz, D.S. Ectopic expression of murine diphosphoinositol polyphosphate phosphohydrolase 1 attenuates signaling through the ERK1/2 pathway (2004), Cell. Signal., 16, 1045-1059.
[Winward 2010] Winward, L.; Whitfield, W.G.; McLennan, A.G.; Safrany, S.T. Oxidation of the diphosphoinositol polyphosphate phosphohydrolase-like Nudix hydrolase Aps from Drosophila melanogaster induces thermolability--A possible regulatory switch? (2010), Int. J. Biochem. Cell Biol., 42, 1174-1181.
[Lonetti 2011] Lonetti, A.; Szijgyarto, Z.; Bosch, D.; Loss, O.; Azevedo, C.; Saiardi, A. Identification of an evolutionarily conserved family of inorganic polyphosphate endopolyphosphatases (2011), J. Biol. Chem., 286, 31966-31974.
[Wu 2014] Wu, M.; Chong, L.S.; Capolicchio, S.; Jessen, H.J.; Resnick, A.C.; Fiedler, D. Elucidating diphosphoinositol polyphosphate function with nonhydrolyzable analogues (2014), Angew. Chem. Int. Ed. Engl., 53, 7192-7197.
[Trilisenko 2015] Trilisenko, L.V.; Andreeva, N.A.; Eldarov, M.A.; Dumina, M.V.; Kulakovskaya, T.V. Polyphosphates and polyphosphatase activity in the yeast Saccharomyces cerevisiae during overexpression of the DDP1 gene (2015), Biochemistry, 80, 1312-1317 .
[Steidle 2016] Steidle, E.A.; Chong, L.S.; Wu, M.; Crooke, E.; Fiedler, D.; Resnick, A.C.; Rolfes, R.J. A novel inositol pyrophosphate phosphatase in Saccharomyces cerevisiae Siw14 protein selectively cleaves the beta-phosphate from 5-diphosphoinositol pentakisphosphate (5PP-IP5) (2016), J. Biol. Chem., 291, 6772-6783 .